Pathway figure: Role of lncRNAs in the drug resistance of triple-negative breast cancer (TNBC)
Paper: Mechanistic Involvement of Long Non-Coding RNAs in Oncotherapeutics Resistance in Triple-Negative Breast Cancer. Samarth Kansara, et al. Cells. 2020 Jun;9(6):1511. PMC7349003, F2
Candidate Homo sapiens genes, from OCR of the figure and alias matching: ARF6, HIF1A-AS2, RPA1, NEAT1, PTEN, H19

Caption: Role of lncRNAs in the drug resistance of triple-negative breast cancer (TNBC). (1) LncRNA BORG (BMP/OP-Responsive Gene) activates NF-ĸB [], and RPA1 signaling is responsible for doxorubicin resistance; the modulating BORG expression restores chemosensitivity in TNBC. (2) LncRNA HSP5 downregulates PTEN and upregulates p-AKT expression, which is directly responsible for cisplatin resistance in TNBC, whereas the restoration of HSP5 expression leads to the reestablishment of drug sensitivity in TNBC. (3) LncRNA-ROR serves as a ceRNA, where the upregulation of ROR leads to the downregulation of miR-145 via the ARF6 pathway, which is responsible for 5-fluorouracil (FU) resistance and metastasis in TNBC. The knockdown of ROR by using shROR leads to the restoration of drug sensitivity and regulation of TNBC invasion. (4) The upregulation of NEAT1 in TNBC is responsible for the synergistic and combinational drug resistance of cisplatin and taxol. The knockdown of NEAT1 by shNEAT1 leads to sensitization of the cell to chemotherapy. (5) The upregulation of lncRNA H19 regulates the AKT signaling pathway responsible for paclitaxel resistance. The knockdown of H19 restores chemosensitivity in TNBC. (6) LncRNA HIF1A-AS2 and AK124454 serve as integrated mRNA-lncRNA signatures responsible for paclitaxel resistance in TNBC. (Figure made using BioRender).
